MNXR119738: reaction in the MetaNetX namespace

Reaction: terpendole E (MNXM1100324) + a reduced flavin (MNXM728238) + O2 (MNXM735438) = terpendole F (MNXM1100854) + an oxidized flavin (MNXM729100) + H2O (WATER)
Not balanced or not checked.
Compounds:
- terpendole E (MNXM1100324; chebi:138863), C28H39NO3, charge 0, SMILES CC(C)(O)[C@@H]1C[C@@H](O)[C@]2(C)[C@H](CC[C@@]3(C)[C@H]2CC[C@H]2CC4=C(NC5=CC=CC=C54)[C@@]23C)O1
- a reduced flavin (MNXM728238; chebi:62787), C12H11N4O2*, charge 0, SMILES [*]N1C2=CC(C)=C(C)C=C2NC2=C1NC(=O)NC2=O
- O2 (MNXM735438; chebi:15379), O2, charge 0, SMILES O=O
- terpendole F (MNXM1100854; chebi:192689), C28H39NO4, charge 0, SMILES CC(C)(O)[C@@H]1C[C@@H](O)[C@]2(CO)[C@H](CC[C@@]3(C)[C@H]2CC[C@H]2CC4=C(NC5=C4C=CC=C5)[C@@]23C)O1
- an oxidized flavin (MNXM729100; chebi:60531), C12H8N4O2*, charge -1, SMILES [*]N1C2=CC(C)=C(C)C=C2N=C2C(=O)[N-]C(=O)N=C21
- H2O (WATER; mnx:WATER), H2O, charge 0, SMILES [H]O[H]

The same reaction in each source database:
- MetaCyc RXN-15955: terpendole E + a reduced [NADPH-hemoprotein reductase] + dioxygen => terpendole F + an oxidized [NADPH-hemoprotein reductase] + H2O
